Protein: ISX (intestine specific homeobox)
Species: Homo sapiens
Database: PhosphoSitePlus regulatory sites
Protein type: DNA-binding
UniProt: Q2M1V0

Modified sites with a known effect (1):
- S183 phosphorylation: RRLAPPTsCCPSAQD | function: intracellular localization | process: carcinogenesis, induced; cell motility, induced; cell growth, induced; transcription, induced | PMID 34265398
